SNZ2 (SGD:S000005277)
GO-CAM causal activity model. Organism: Saccharomyces cerevisiae S288C.

Annotated activities:
- SNZ2 has GMP synthase (glutamine-hydrolyzing) activity [PMID 9159529]
- SNZ2 acts in thiamine biosynthetic process [PMID 30498136]
- SNZ2 acts in vitamin B6 biosynthetic process [PMID 12271461]
- SNZ2 acts in pyridoxine biosynthetic process [PMID 10438537]
Other statements:
- SNZ2 has no recorded location [GO_REF:0000015]